Reaction: adenosine 3',5'-bisphosphate (MNXM1103458) + Digalactosylceramide sulfate (MNXM738362) = 3'-phosphoadenylyl sulfate (MNXM1104555) + Galabiosylceramide (MNXM732118)
Not balanced or not checked.

The same reaction in each source database:
- KEGG: Galabiosylceramide + 3'-Phosphoadenylyl sulfate <=> Digalactosylceramide sulfate + Adenosine 3',5'-bisphosphate

Names: 3'-phosphoadenylyl-sulfate:galactosylceramide 3'-sulfotransferase; galactosylceramide sulfotransferase
EC numbers: 2.8.2.11 (galactosylceramide sulfotransferase)
Source identifiers: KEGG R06122
MetaNetX MNXR153722
